Pathway figure: Biosynthesis of VLC-PUFA and VLC-SFA
Paper: Very long chain fatty acid-containing lipids: a decade of novel insights from the study of ELOVL4. Gyening Kofi Yeboah, et al. J Lipid Res. 2021;62:100030. PMC8042400, F2
Candidate Homo sapiens genes, from OCR of the figure and alias matching: ELOVL5, ELOVL2, ELOVL3, ELOVL7, ELOVL1, ELOVL4

Caption: Biosynthesis of VLC-PUFA and VLC-SFA. A: Schematic in vivo biosynthetic pathway from 18:3n3 and 18:2n6 mediated by ELOVL4 and other ELOVL family proteins. Desaturase and elongation steps are consecutively performed by fatty acid desaturase-1 (FADS1 or Δ5 desaturase), fatty acid desaturase-2 (FADS2 or Δ6 desaturase), and ELOVL1-5. Although some elongases are specific for a single step, others are nonspecific or multifunctional and act at several steps (e.g., human ELOVL5 and murine ELOVL2). Panel A is an adapted reproduction from Man Yu et al. (). ©2012 by the American Society for Biochemistry and Molecular Biology, Inc. B: VLC-SFA biosynthesis pathway. Elongation steps from 18:0 to VLC-SFA by the different ELOVLs. C: Example of VLC-PUFA esterification in the retina: phosphatidylcholine containing the VLC-PUFA, 34:5n3 and the LC-PUFA, 22:6n3 (DHA). D: Example of VLC-SFA amidification in the skin: ω-O-acylceramide containing the VLC-SFA, 28:0 ω-O-linked with 18:2n6. E: Example of VLC-SFA amidification in the brain: sphingomyelin containing the VLC-SFA, 30:0. Panels C–E, adapted from Hopiavuori et al. () used with permission.
